artepillin C
Mus musculus, Comparative Toxicogenomics Database, MeSH C102259

Effects on cell and tissue processes:
- artepillin C inhibits the reaction [erastin results in increased calcium ion import], in Hippocampus, Cell Line, Intracellular Space (PMID 31299294)
- artepillin C inhibits the reaction [Glutamic Acid results in increased calcium ion import], in Hippocampus, Cell Line, Intracellular Space (PMID 31299294)
- artepillin C inhibits the reaction [erastin results in increased cell death], in Hippocampus, Cell Line (PMID 31299294)
- artepillin C inhibits the reaction [Glutamic Acid results in increased cell death], in Hippocampus, Cell Line (PMID 31299294)
- artepillin C inhibits the reaction [erastin results in increased reactive oxygen species biosynthetic process], in Hippocampus, Cell Line, Intracellular Space (PMID 31299294)
- artepillin C inhibits the reaction [Glutamic Acid results in increased reactive oxygen species biosynthetic process], in Hippocampus, Cell Line, Intracellular Space (PMID 31299294)
- artepillin C inhibits the reaction [erastin results in increased superoxide anion generation], in Hippocampus, Cell Line, Mitochondria (PMID 31299294)
- artepillin C inhibits the reaction [Glutamic Acid results in increased superoxide anion generation], in Hippocampus, Cell Line, Mitochondria (PMID 31299294)
